SYTL2: pathway-derived functional interactions
Reactome functional interaction network. Organism: Homo sapiens.

- SYTL2 is functionally linked, without direction, to [same complex, shared input] MLPH, MYO5A, MYRIP, RAB27A.